A lipid-related gene of Drosophila melanogaster (LIPID MAPS Proteome Database).

Reactome pathways: Asparagine N-linked glycosylation; Biosynthesis of the N-glycan precursor (dolichol lipid-linked oligosaccharide, LLO) and transfer to a nascent protein; Metabolism of proteins; Post-translational protein modification
GO process: transport (IEA)
GO component: integral component of membrane (IEA)
Domains: Mannose-P-dolichol utilization defect 1 protein; PQ-loop repeat

Together, these records describe CG3792, CG3792 gene product from transcript CG3792-RA (Drosophila melanogaster).